# UPF1 (UPF1 RNA helicase and ATPase)

Organism: Homo sapiens
Source: OmniPath curated transcription factor targets

Targets, with the resources that list them (2):
- NCBP1 (nuclear cap binding protein subunit 1): TRRUST; PMID 20691628
- SLBP (stem-loop histone mRNA binding protein): TRRUST; PMID 25016523
